Organism: Homo sapiens

Regulation collected from pathway and interaction resources:
1. Signalling regulators without a cited paper, each activates [this gene product]: FOS, JUN, TP63 [Wang]
2. Signalling regulators without a cited paper, each inhibits [this gene product]: NR3C1 [Wang]
3. BRCA1 (Breast cancer type 1 susceptibility protein) induces transcription of [this gene product] [TRRUST; PMID 16241993, 19882246]
4. AR (Androgen receptor) regulates transcription of [this gene product] [HTRIdb; PMID 20610535]
5. CTNNB1 (Catenin beta-1) induces transcription of [this gene product] [TFactS; PMID 12782598]
6. SP1 (Transcription factor Sp1) induces transcription of [this gene product] [ENCODE-distal, RegNetwork, TRED, TRRUST, DoRothEA confidence A; PMID 12024040]
7. TFAP2A (Transcription factor AP-2-alpha) induces transcription of [this gene product] [ARACNe-GTEx, RegNetwork, TRED, TRRUST, DoRothEA confidence A; PMID 12024040]
8. hsa-let-7a targets the mRNA of [this gene product] [miRTarBase; PMID 32965722]
9. hsa-miR-196a-5p targets the mRNA of [this gene product] [miR2Disease, miRTarBase, miRecords; PMID 19342367]
10. Binding partners, no direction known: ALOX12 [HPRD, Lit-BM-17, MPPI; PMID 10727209]; APC [SPIKE; PMID 20936779]; DSP [DIP, HPRD; PMID 7525601]; KRT14 [DIP, HINT, HPRD, IntAct; PMID 22705788, 10852826, 31995743, 8636216]; KRT15 [HuRI, IntAct; PMID 25416956, 32296183]; KRT18 [BioGRID, HINT, HPRD; PMID 9786957, 36949045]; KRT31 [HuRI, IntAct; PMID 25416956, 32296183]; KRT38 [HuRI, IntAct; PMID 25416956, 32296183]; KRT40 [HuRI, IntAct; PMID 25416956, 32296183]; TCHP [HINT, HPRD; PMID 15731013, 15731015]

Intercellular roles and location: ecm, intracellular
NetPath pathways: Epidermal growth factor receptor (EGFR)

Target: KRT5
Identifier: P13647
Protein name: Keratin, type II cytoskeletal 5